MNXR130711: reaction in the MetaNetX namespace

Reaction: Unknown (MNXM1104963) = Azocasein (MNXM43197) + H2O (WATER)
Not balanced or not checked.
Compounds:
- Unknown (MNXM1104963; sabiorkM:7)
- Azocasein (MNXM43197; seedM:cpd11889)
- H2O (WATER; mnx:WATER), H2O, charge 0, SMILES [H]O[H]
EC numbers: 3.4.22

The same reaction in each source database:
- SABIO-RK 11687: H2O + Azocasein = Unknown
